Regulated operon: spoVB
Organism: Bacillus subtilis 168
Source: DBTBS 4.1

Genes
Genes Synonyms Direction Genome position Function COG ID
spoVB spoIIIF + 2829564..2831120 COG2244R

Operon evidence: upstream and downstream genes are in opposite directions
Reference: Popham DL & Stragier P (1991)

Promoters

Binding factor Regulation Location Absolute position Binding seq.(cis-element) Experimental evidence
SigE Promoter ND 2829486..2829528 CTTGTCATGCTTGGACGACATATACGCATATCTTTATTGTATA Popham DL & Stragier P (1991): RG
SpoIIID Negative ND ND ND Eichenberger P, et al. (2004): GS AR

Terminator

Terminator sequence Absolute position Position from stop codon Free energy [kcal/mol] Downstream of
CGATAATGGTCACGTGCGGTGCCCATCTTTTTCATCAATATA
     >>>>>>>>     <<<<<<<<
2831120..2831140
0..20
-8.1
spoVB
